Bazedoxifene Predicted Metabolism Pathway new (PW175978)

Organism: Homo sapiens
Category: Metabolic

Summary:
Metabolites of Bazedoxifene are predicted with biotransformer.

Proteins:
Cytochrome P450 3A4 (CYP3A4, P08684)

Compounds and other labels in the diagram:
Liver

References:
PMID 35536252